2-methyladeninyl adenosylcobamide biosynthesis from adenosylcobinamide-GDP (MetaCyc pathway; reactions matched in BKMS-react)

1. beta-nicotinate D-ribonucleotide + 2-methyladenine = nicotinate + 2-methyladenine ribotide phosphate + H+
   enzyme: nicotinate-nucleotide-dimethylbenzimidazole phosphoribosyltransferase (EC 2.4.2.21) [Escherichia coli K-12 cobT]
   note: natural substrates, nucleotide
   ids: MetaCyc RXN-19316
2. adenosylcobinamide-GDP + 2-methyladenine ribotide phosphate = Coalpha-[alpha-(2-methyladenin-9-yl)]-Cobeta-adenosylcobamide 5'-phosphate + GMP + H+
   enzyme: adenosylcobinamide-GDP ribazoletransferase (EC 2.7.8.26) [Escherichia coli K-12 cobS]
   note: natural substrates
   ids: MetaCyc RXN-19318
3. Coalpha-[alpha-(2-methyladenin-9-yl)]-Cobeta-adenosylcobamide 5'-phosphate + H2O = Coalpha-[alpha-(2-methyladenin-7-yl)]-Cobeta-adenosylcobamide + phosphate
   enzyme: adenosylcobalamin/alpha-ribazole phosphatase (EC 3.1.3.73) [Escherichia coli K-12 cobC]
   note: natural substrates
   ids: MetaCyc RXN-19319
Gene names in square brackets are Swiss-Prot proteins with that EC number.